cobalt-precorrin-5B (C(1))-methyltransferase
Rhea reaction RHEA:26285

Enzyme classification: EC 2.1.1.195, cobalt-precorrin-5B (C(1))-methyltransferase
Equation: Co-precorrin-5B + S-adenosyl-L-methionine = Co-precorrin-6A + S-adenosyl-L-homocysteine
Participants:
- Co-precorrin-5B [cobalt-precorrin-5B(8−)]: CHEBI:60063; formula C43H42CoN4O16, charge -8; SMILES C[C@]1(CC(=O)[O-])C(CCC(=O)[O-])=C2C[C@@]3(C)C(CC(=O)[O-])=C(CCC(=O)[O-])C4=CC5=[N+]6C(=C7N8C(=CC1=[N+]2[Co-2]86N43)[C@@H](CCC(=O)[O-])[C@]7(C)CC(=O)[O-])[C@H](CC(=O)[O-])[C@@]5(C)CCC(=O)[O-]
- S-adenosyl-L-methionine [S-adenosyl-L-methionine zwitterion]: CHEBI:59789; formula C15H23N6O5S, charge 1; SMILES C[S+](CC[C@H]([NH3+])C(=O)[O-])C[C@H]1O[C@@H](n2cnc3c(N)ncnc32)[C@H](O)[C@@H]1O
- Co-precorrin-6A [cobalt-precorrin-6A(7−)]: CHEBI:60064; formula C44H45CoN4O16, charge -7; SMILES C[C@]1(CC(=O)[O-])C(CCC(=O)[O-])=C2C[C@@]3(C)C(CC(=O)[O-])=C(CCC(=O)[O-])C4=[N+]3[Co-2]35N6C(=CC1=[N+]23)[C@@H](CCC(=O)[O-])[C@](C)(CC(=O)[O-])[C@]6(C)C1=C(CC(=O)[O-])[C@@](C)(CCC(=O)[O-])C(=[N+]15)C4
- S-adenosyl-L-homocysteine [S-adenosyl-L-homocysteine zwitterion]: CHEBI:57856; formula C14H20N6O5S, charge 0; SMILES Nc1ncnc2c1ncn2[C@@H]1O[C@H](CSCC[C@H]([NH3+])C(=O)[O-])[C@@H](O)[C@H]1O
Reaction SMILES (left to right): C[C@]1(CC(=O)[O-])C(CCC(=O)[O-])=C2C[C@@]3(C)C(CC(=O)[O-])=C(CCC(=O)[O-])/C4=C/C5=[N+]6/C(=C7\N8/C(=C\C1=[N+]2[Co-2]86N43)[C@@H](CCC(=O)[O-])[C@]7(C)CC(=O)[O-])[C@H](CC(=O)[O-])[C@@]5(C)CCC(=O)[O-].C[S+](CC[C@H]([NH3+])C(=O)[O-])C[C@H]1O[C@@H](N2C=NC3=C2N=CN=C3N)[C@H](O)[C@@H]1O>>C[C@]1(CC(=O)[O-])C(CCC(=O)[O-])=C2C[C@@]3(C)C(CC(=O)[O-])=C(CCC(=O)[O-])C4=[N+]3[Co-2]35N6/C(=C\C1=[N+]23)[C@@H](CCC(=O)[O-])[C@](C)(CC(=O)[O-])[C@]6(C)C1=C(CC(=O)[O-])[C@@](C)(CCC(=O)[O-])C(=[N+]15)C4.NC1=NC=NC2=C1N=CN2[C@@H]1O[C@H](CSCC[C@H]([NH3+])C(=O)[O-])[C@@H](O)[C@H]1O
Status: approved, chemically balanced.
Gene Ontology function: GO:0043780 cobalt-precorrin-5B C1-methyltransferase activity
Cross-references: MetaCyc RXN-8764; KEGG R07773

Enzymes curated in Swiss-Prot (182 proteins, 182 organisms):
- Priestia megaterium (Bacillus megaterium): cbiD, Cobalt-precorrin-5B C(1)-methyltransferase (O87693; experimental; PMID:23922391)
- Agrobacterium fabrum (strain C58 / ATCC 33970) (Agrobacterium tumefaciens (strain C58)): cbiD, Cobalt-precorrin-5B C(1)-methyltransferase (Q8UBQ6; by sequence model)
- Alkaliphilus metalliredigens (strain QYMF): cbiD, Cobalt-precorrin-5B C(1)-methyltransferase (A6TJE5; by sequence model)
- Alkaliphilus oremlandii (strain OhILAs) (Clostridium oremlandii (strain OhILAs)): cbiD, Cobalt-precorrin-5B C(1)-methyltransferase (A8MG25; by sequence model)
- Archaeoglobus fulgidus (strain ATCC 49558 / DSM 4304 / JCM 9628 / NBRC 100126 / VC-16): cbiD, Cobalt-precorrin-5B C(1)-methyltransferase (O29535; by sequence model)
- Bradyrhizobium sp. (strain BTAi1 / ATCC BAA-1182): cbiD, Cobalt-precorrin-5B C(1)-methyltransferase (A5EGH4; by sequence model)
- Brucella abortus (strain 2308): cbiD, Cobalt-precorrin-5B C(1)-methyltransferase (Q2YQL5; by sequence model)
- Brucella abortus (strain S19): cbiD, Cobalt-precorrin-5B C(1)-methyltransferase (B2S6D5; by sequence model)
- Brucella abortus biovar 1 (strain 9-941): cbiD, Cobalt-precorrin-5B C(1)-methyltransferase (Q57CK0; by sequence model)
- Brucella anthropi (strain ATCC 49188 / DSM 6882 / CCUG 24695 / JCM 21032 / LMG 3331 / NBRC 15819 / NCTC 12168 / Alc 37) (Ochrobactrum anthropi): cbiD, Cobalt-precorrin-5B C(1)-methyltransferase (A6X049; by sequence model)
- Brucella canis (strain ATCC 23365 / NCTC 10854 / RM-666): cbiD, Cobalt-precorrin-5B C(1)-methyltransferase (A9M5W0; by sequence model)
- Brucella melitensis biotype 1 (strain ATCC 23456 / CCUG 17765 / NCTC 10094 / 16M): cbiD, Cobalt-precorrin-5B C(1)-methyltransferase (Q8YHU3; by sequence model)
- Brucella melitensis biotype 2 (strain ATCC 23457): cbiD, Cobalt-precorrin-5B C(1)-methyltransferase (C0RJR0; by sequence model)
- Brucella ovis (strain ATCC 25840 / 63/290 / NCTC 10512): cbiD, Cobalt-precorrin-5B C(1)-methyltransferase (A5VR64; by sequence model)
- Brucella suis biovar 1 (strain 1330): cbiD, Cobalt-precorrin-5B C(1)-methyltransferase (Q8G018; by sequence model)
- Burkholderia ambifaria (strain MC40-6): cbiD, Cobalt-precorrin-5B C(1)-methyltransferase (B1YQE3; by sequence model)
- Burkholderia cenocepacia (strain ATCC BAA-245 / DSM 16553 / LMG 16656 / NCTC 13227 / J2315 / CF5610) (Burkholderia cepacia (strain J2315)): cbiD, Cobalt-precorrin-5B C(1)-methyltransferase (B4E9C7; by sequence model)
- Burkholderia cenocepacia (strain HI2424): cbiD, Cobalt-precorrin-5B C(1)-methyltransferase (A0K7F1; by sequence model)
- Burkholderia lata (strain ATCC 17760 / DSM 23089 / LMG 22485 / NCIMB 9086 / R18194 / 383): cbiD, Cobalt-precorrin-5B C(1)-methyltransferase (Q39GJ4; by sequence model)
- Burkholderia mallei (strain ATCC 23344): cbiD, Cobalt-precorrin-5B C(1)-methyltransferase (Q62KC5; by sequence model)
- Burkholderia multivorans (strain ATCC 17616 / 249): cbiD, Cobalt-precorrin-5B C(1)-methyltransferase (A9AHY0; by sequence model)
- Burkholderia orbicola (strain AU 1054): cbiD, Cobalt-precorrin-5B C(1)-methyltransferase (Q1BWA2; by sequence model)
- Burkholderia orbicola (strain MC0-3): cbiD, Cobalt-precorrin-5B C(1)-methyltransferase (B1K168; by sequence model)
- Burkholderia pseudomallei (strain K96243): cbiD, Cobalt-precorrin-5B C(1)-methyltransferase (Q63U59; by sequence model)
- Burkholderia thailandensis (strain ATCC 700388 / DSM 13276 / CCUG 48851 / CIP 106301 / E264): cbiD, Cobalt-precorrin-5B C(1)-methyltransferase (Q2SVY2; by sequence model)
- Burkholderia vietnamiensis (strain G4 / LMG 22486) (Burkholderia cepacia (strain R1808)): cbiD, Cobalt-precorrin-5B C(1)-methyltransferase (A4JEB6; by sequence model)
- Chromobacterium violaceum (strain ATCC 12472 / DSM 30191 / JCM 1249 / CCUG 213 / NBRC 12614 / NCIMB 9131 / NCTC 9757 / MK): cbiD, Cobalt-precorrin-5B C(1)-methyltransferase (Q7NXR0; by sequence model)
- Citrifermentans bemidjiense (strain ATCC BAA-1014 / DSM 16622 / JCM 12645 / Bem) (Geobacter bemidjiensis): cbiD, Cobalt-precorrin-5B C(1)-methyltransferase (B5EC81; by sequence model)
- Citrobacter koseri (strain ATCC BAA-895 / CDC 4225-83 / SGSC4696): cbiD, Cobalt-precorrin-5B C(1)-methyltransferase (A8AEP5; by sequence model)
- Clostridioides difficile (strain 630) (Peptoclostridium difficile): cbiD, Cobalt-precorrin-5B C(1)-methyltransferase (Q180S8; by sequence model)
- Clostridium acetobutylicum (strain ATCC 824 / DSM 792 / JCM 1419 / IAM 19013 / LMG 5710 / NBRC 13948 / NRRL B-527 / VKM B-1787 / 2291 / W): cbiD, Cobalt-precorrin-5B C(1)-methyltransferase (Q97JA9; by sequence model)
- Clostridium beijerinckii (strain ATCC 51743 / NCIMB 8052) (Clostridium acetobutylicum): cbiD, Cobalt-precorrin-5B C(1)-methyltransferase (A6LVU2; by sequence model)
- Clostridium botulinum (strain 657 / Type Ba4): cbiD, Cobalt-precorrin-5B C(1)-methyltransferase (C3L308; by sequence model)
- Clostridium botulinum (strain ATCC 19397 / Type A): cbiD, Cobalt-precorrin-5B C(1)-methyltransferase (A7FSI4; by sequence model)
- Clostridium botulinum (strain Alaska E43 / Type E3): cbiD, Cobalt-precorrin-5B C(1)-methyltransferase (B2UXF7; by sequence model)
- Clostridium botulinum (strain Eklund 17B / Type B): cbiD, Cobalt-precorrin-5B C(1)-methyltransferase (B2TPG6; by sequence model)
- Clostridium botulinum (strain Hall / ATCC 3502 / NCTC 13319 / Type A): cbiD, Cobalt-precorrin-5B C(1)-methyltransferase (A5I0C8; by sequence model)
- Clostridium botulinum (strain Kyoto / Type A2): cbiD, Cobalt-precorrin-5B C(1)-methyltransferase (C1FVD5; by sequence model)
- Clostridium botulinum (strain Langeland / NCTC 10281 / Type F): cbiD, Cobalt-precorrin-5B C(1)-methyltransferase (A7GBX9; by sequence model)
- Clostridium botulinum (strain Loch Maree / Type A3): cbiD, Cobalt-precorrin-5B C(1)-methyltransferase (B1KY30; by sequence model)
- Clostridium botulinum (strain Okra / Type B1): cbiD, Cobalt-precorrin-5B C(1)-methyltransferase (B1IHE5; by sequence model)
- Clostridium kluyveri (strain ATCC 8527 / DSM 555 / NBRC 12016 / NCIMB 10680 / K1): cbiD, Cobalt-precorrin-5B C(1)-methyltransferase (A5N646; by sequence model)
- Clostridium kluyveri (strain NBRC 12016): cbiD, Cobalt-precorrin-5B C(1)-methyltransferase (B9DZM2; by sequence model)
- Clostridium novyi (strain NT): cbiD, Cobalt-precorrin-5B C(1)-methyltransferase (A0Q345; by sequence model)
- Clostridium perfringens (strain 13 / Type A): cbiD, Cobalt-precorrin-5B C(1)-methyltransferase (Q8XL16; by sequence model)
- Clostridium perfringens (strain ATCC 13124 / DSM 756 / JCM 1290 / NCIMB 6125 / NCTC 8237 / Type A): cbiD, Cobalt-precorrin-5B C(1)-methyltransferase (Q0TR61; by sequence model)
- Clostridium perfringens (strain SM101 / Type A): cbiD, Cobalt-precorrin-5B C(1)-methyltransferase (Q0STJ5; by sequence model)
- Clostridium tetani (strain Massachusetts / E88): cbiD, Cobalt-precorrin-5B C(1)-methyltransferase (Q897K1; by sequence model)
- Cyanothece sp. (strain PCC 7425 / ATCC 29141): cbiD, Cobalt-precorrin-5B C(1)-methyltransferase (B8HS30; by sequence model)
- Dechloromonas aromatica (strain RCB): cbiD, Cobalt-precorrin-5B C(1)-methyltransferase (Q47FE4; by sequence model)
- Desulfitobacterium hafniense (strain Y51): cbiD, Cobalt-precorrin-5B C(1)-methyltransferase (Q24Q31; by sequence model)
- Desulfotalea psychrophila (strain LSv54 / DSM 12343): cbiD, Cobalt-precorrin-5B C(1)-methyltransferase (Q6ARS6; by sequence model)
- Edwardsiella ictaluri (strain 93-146): cbiD, Cobalt-precorrin-5B C(1)-methyltransferase (C5BFT8; by sequence model)
- Fusobacterium nucleatum subsp. nucleatum (strain ATCC 25586 / DSM 15643 / BCRC 10681 / CIP 101130 / JCM 8532 / KCTC 2640 / LMG 13131 / VPI 4355): cbiD, Cobalt-precorrin-5B C(1)-methyltransferase (Q8REW8; by sequence model)
- Geobacillus kaustophilus (strain HTA426): cbiD, Cobalt-precorrin-5B C(1)-methyltransferase (Q5KZ00; by sequence model)
- Geobacillus sp. (strain WCH70): cbiD, Cobalt-precorrin-5B C(1)-methyltransferase (C5DAN8; by sequence model)
- Geobacillus thermodenitrificans (strain NG80-2): cbiD, Cobalt-precorrin-5B C(1)-methyltransferase (A4IP00; by sequence model)
- Geobacter metallireducens (strain ATCC 53774 / DSM 7210 / GS-15): cbiD, Cobalt-precorrin-5B C(1)-methyltransferase (Q39YF3; by sequence model)
- Geobacter sp. (strain M21): cbiD, Cobalt-precorrin-5B C(1)-methyltransferase (C6E679; by sequence model)
- Geobacter sulfurreducens (strain ATCC 51573 / DSM 12127 / PCA): cbiD, Cobalt-precorrin-5B C(1)-methyltransferase (P61985; by sequence model)
- Geotalea daltonii (strain DSM 22248 / JCM 15807 / FRC-32) (Geobacter daltonii): cbiD, Cobalt-precorrin-5B C(1)-methyltransferase (B9M7V0; by sequence model)
- Gloeobacter violaceus (strain ATCC 29082 / PCC 7421): cbiD, Cobalt-precorrin-5B C(1)-methyltransferase (Q7NK51; by sequence model)
- Hahella chejuensis (strain KCTC 2396): cbiD, Cobalt-precorrin-5B C(1)-methyltransferase (Q2S8B2; by sequence model)
- Halorhodospira halophila (strain DSM 244 / SL1) (Ectothiorhodospira halophila (strain DSM 244 / SL1)): cbiD, Cobalt-precorrin-5B C(1)-methyltransferase (A1WYD1; by sequence model)
- Klebsiella pneumoniae subsp. pneumoniae (strain ATCC 700721 / MGH 78578): cbiD, Cobalt-precorrin-5B C(1)-methyltransferase (A6TDC4; by sequence model)
- Klebsiella variicola (strain 342) (Klebsiella pneumoniae): cbiD, Cobalt-precorrin-5B C(1)-methyltransferase (B5XUU2; by sequence model)
- Leptospira borgpetersenii serovar Hardjo-bovis (strain JB197): cbiD, Cobalt-precorrin-5B C(1)-methyltransferase (Q04NF4; by sequence model)
- Leptospira borgpetersenii serovar Hardjo-bovis (strain L550): cbiD, Cobalt-precorrin-5B C(1)-methyltransferase (Q04WN5; by sequence model)
- Leptospira interrogans serogroup Icterohaemorrhagiae serovar Lai (strain 56601): cbiD, Cobalt-precorrin-5B C(1)-methyltransferase (Q8EXP6; by sequence model)
- Leptospira interrogans serogroup Icterohaemorrhagiae serovar copenhageni (strain Fiocruz L1-130): cbiD, Cobalt-precorrin-5B C(1)-methyltransferase (P61986; by sequence model)
- Listeria innocua serovar 6a (strain ATCC BAA-680 / CLIP 11262): cbiD, Cobalt-precorrin-5B C(1)-methyltransferase (Q92CL4; by sequence model)
- Listeria monocytogenes serotype 4a (strain HCC23): cbiD, Cobalt-precorrin-5B C(1)-methyltransferase (B8DC39; by sequence model)
- Listeria monocytogenes serotype 4b (strain CLIP80459): cbiD, Cobalt-precorrin-5B C(1)-methyltransferase (C1L299; by sequence model)
- Listeria monocytogenes serotype 4b (strain F2365): cbiD, Cobalt-precorrin-5B C(1)-methyltransferase (Q720N5; by sequence model)
- Listeria monocytogenes serovar 1/2a (strain ATCC BAA-679 / EGD-e): cbiD, Cobalt-precorrin-5B C(1)-methyltransferase (Q8Y7S7; by sequence model)
- Listeria welshimeri serovar 6b (strain ATCC 35897 / DSM 20650 / CCUG 15529 / CIP 8149 / NCTC 11857 / SLCC 5334 / V8): cbiD, Cobalt-precorrin-5B C(1)-methyltransferase (A0AHT7; by sequence model)
- Marinomonas sp. (strain MWYL1): cbiD, Cobalt-precorrin-5B C(1)-methyltransferase (A6W0Q2; by sequence model)
- Methanobrevibacter smithii (strain ATCC 35061 / DSM 861 / OCM 144 / PS): cbiD, Cobalt-precorrin-5B C(1)-methyltransferase (A5ULG4; by sequence model)
- Methanocaldococcus jannaschii (strain ATCC 43067 / DSM 2661 / JAL-1 / JCM 10045 / NBRC 100440) (Methanococcus jannaschii): cbiD, Cobalt-precorrin-5B C(1)-methyltransferase (Q60342; by sequence model)
- Methanococcoides burtonii (strain DSM 6242 / NBRC 107633 / OCM 468 / ACE-M): cbiD, Cobalt-precorrin-5B C(1)-methyltransferase (Q12VD1; by sequence model)
- Methanococcus aeolicus (strain ATCC BAA-1280 / DSM 17508 / OCM 812 / Nankai-3): cbiD, Cobalt-precorrin-5B C(1)-methyltransferase (A6UT10; by sequence model)
- Methanococcus maripaludis (strain C5 / ATCC BAA-1333): cbiD, Cobalt-precorrin-5B C(1)-methyltransferase (A4FWX4; by sequence model)
- Methanococcus maripaludis (strain C6 / ATCC BAA-1332): cbiD, Cobalt-precorrin-5B C(1)-methyltransferase (A9AAB0; by sequence model)
- Methanococcus maripaludis (strain C7 / ATCC BAA-1331): cbiD, Cobalt-precorrin-5B C(1)-methyltransferase (A6VGE3; by sequence model)
- Methanococcus maripaludis (strain DSM 14266 / JCM 13030 / NBRC 101832 / S2 / LL): cbiD, Cobalt-precorrin-5B C(1)-methyltransferase (P61988; by sequence model)
- Methanococcus vannielii (strain ATCC 35089 / DSM 1224 / JCM 13029 / OCM 148 / SB): cbiD, Cobalt-precorrin-5B C(1)-methyltransferase (A6UPK3; by sequence model)
- Methanoculleus marisnigri (strain ATCC 35101 / DSM 1498 / JR1): cbiD, Cobalt-precorrin-5B C(1)-methyltransferase (A3CSU7; by sequence model)
- Methanopyrus kandleri (strain AV19 / DSM 6324 / JCM 9639 / NBRC 100938): cbiD, Cobalt-precorrin-5B C(1)-methyltransferase (Q8TYG5; by sequence model)
- Methanoregula boonei (strain DSM 21154 / JCM 14090 / 6A8): cbiD, Cobalt-precorrin-5B C(1)-methyltransferase (A7I7N1; by sequence model)
- Methanosarcina acetivorans (strain ATCC 35395 / DSM 2834 / JCM 12185 / C2A): cbiD, Cobalt-precorrin-5B C(1)-methyltransferase (Q8TTB6; by sequence model)
- Methanosarcina barkeri (strain Fusaro / DSM 804): cbiD, Cobalt-precorrin-5B C(1)-methyltransferase (Q46CE4; by sequence model)
- Methanosarcina mazei (strain ATCC BAA-159 / DSM 3647 / Goe1 / Go1 / JCM 11833 / OCM 88) (Methanosarcina frisia): cbiD, Cobalt-precorrin-5B C(1)-methyltransferase (Q8PWA9; by sequence model)
- Methanosphaera stadtmanae (strain ATCC 43021 / DSM 3091 / JCM 11832 / MCB-3): cbiD, Cobalt-precorrin-5B C(1)-methyltransferase (Q2NHX5; by sequence model)
- Methanospirillum hungatei JF-1 (strain ATCC 27890 / DSM 864 / NBRC 100397 / JF-1): cbiD, Cobalt-precorrin-5B C(1)-methyltransferase (Q2FRR2; by sequence model)
- Methanothermobacter thermautotrophicus (strain ATCC 29096 / DSM 1053 / JCM 10044 / NBRC 100330 / Delta H) (Methanobacterium thermoautotrophicum): cbiD, Cobalt-precorrin-5B C(1)-methyltransferase (O26899; by sequence model)
- Methylococcus capsulatus (strain ATCC 33009 / NCIMB 11132 / Bath): cbiD, Cobalt-precorrin-5B C(1)-methyltransferase (Q605I7; by sequence model)
- Methylorubrum extorquens (strain CM4 / NCIMB 13688) (Methylobacterium extorquens): cbiD, Cobalt-precorrin-5B C(1)-methyltransferase (Q9X7G7; by sequence model)
- Moorella thermoacetica (strain ATCC 39073 / JCM 9320): cbiD, Cobalt-precorrin-5B C(1)-methyltransferase (Q2RJI7; by sequence model)
- Nitratidesulfovibrio vulgaris (strain ATCC 29579 / DSM 644 / CCUG 34227 / NCIMB 8303 / VKM B-1760 / Hildenborough) (Desulfovibrio vulgaris): cbiD, Cobalt-precorrin-5B C(1)-methyltransferase (P61984; by sequence model)
- Nostoc sp. (strain PCC 7120 / SAG 25.82 / UTEX 2576): cbiD, Cobalt-precorrin-5B C(1)-methyltransferase (Q8YT79; by sequence model)
- Paraburkholderia phymatum (strain DSM 17167 / CIP 108236 / LMG 21445 / STM815) (Burkholderia phymatum): cbiD, Cobalt-precorrin-5B C(1)-methyltransferase (B2JRI2; by sequence model)
- Paraburkholderia phytofirmans (strain DSM 17436 / LMG 22146 / PsJN) (Burkholderia phytofirmans): cbiD, Cobalt-precorrin-5B C(1)-methyltransferase (B2TBS5; by sequence model)
- Paraburkholderia xenovorans (strain LB400): cbiD, Cobalt-precorrin-5B C(1)-methyltransferase (Q13MI0; by sequence model)
- Paracidovorax citrulli (strain AAC00-1) (Acidovorax citrulli): cbiD, Cobalt-precorrin-5B C(1)-methyltransferase (A1TI97; by sequence model)
- Paramagnetospirillum magneticum (strain ATCC 700264 / AMB-1) (Magnetospirillum magneticum): cbiD, Cobalt-precorrin-5B C(1)-methyltransferase (Q2W3X9; by sequence model)
- Parasynechococcus marenigrum (strain WH8102): cbiD, Cobalt-precorrin-5B C(1)-methyltransferase (Q7UA54; by sequence model)
- Pelobacter propionicus (strain DSM 2379 / NBRC 103807 / OttBd1): cbiD, Cobalt-precorrin-5B C(1)-methyltransferase (A1ANJ7; by sequence model)
- Photorhabdus laumondii subsp. laumondii (strain DSM 15139 / CIP 105565 / TT01) (Photorhabdus luminescens subsp. laumondii): cbiD, Cobalt-precorrin-5B C(1)-methyltransferase (Q7N2S8; by sequence model)
- Picrophilus torridus (strain ATCC 700027 / DSM 9790 / JCM 10055 / NBRC 100828 / KAW 2/3): cbiD, Cobalt-precorrin-5B C(1)-methyltransferase (Q3V8B2; by sequence model)
- Polaromonas naphthalenivorans (strain CJ2): cbiD, Cobalt-precorrin-5B C(1)-methyltransferase (A1VP90; by sequence model)
- Polaromonas sp. (strain JS666 / ATCC BAA-500): cbiD, Cobalt-precorrin-5B C(1)-methyltransferase (Q129V0; by sequence model)
- Prochlorococcus marinus (strain MIT 9215): cbiD, Cobalt-precorrin-5B C(1)-methyltransferase (A8G222; by sequence model)
- Prochlorococcus marinus (strain MIT 9303): cbiD, Cobalt-precorrin-5B C(1)-methyltransferase (A2C5P1; by sequence model)
- Prochlorococcus marinus (strain MIT 9312): cbiD, Cobalt-precorrin-5B C(1)-methyltransferase (Q31DE8; by sequence model)
- Prochlorococcus marinus (strain MIT 9313): cbiD, Cobalt-precorrin-5B C(1)-methyltransferase (Q7V9B0; by sequence model)
- Prochlorococcus marinus (strain MIT 9515): cbiD, Cobalt-precorrin-5B C(1)-methyltransferase (A2BTY3; by sequence model)
- Prochlorococcus marinus (strain NATL1A): cbiD, Cobalt-precorrin-5B C(1)-methyltransferase (A2BZD8; by sequence model)
- Prochlorococcus marinus (strain NATL2A): cbiD, Cobalt-precorrin-5B C(1)-methyltransferase (Q46I27; by sequence model)
- Prochlorococcus marinus (strain SARG / CCMP1375 / SS120): cbiD, Cobalt-precorrin-5B C(1)-methyltransferase (Q7VEH6; by sequence model)
- Prochlorococcus marinus subsp. pastoris (strain CCMP1986 / NIES-2087 / MED4): cbiD, Cobalt-precorrin-5B C(1)-methyltransferase (Q7V3N8; by sequence model)
- Prosthecochloris aestuarii (strain DSM 271 / SK 413): cbiD, Cobalt-precorrin-5B C(1)-methyltransferase (B4S8C4; by sequence model)
- Pseudomonas aeruginosa (strain ATCC 15692 / DSM 22644 / CIP 104116 / JCM 14847 / LMG 12228 / 1C / PRS 101 / PAO1): cbiD, Cobalt-precorrin-5B C(1)-methyltransferase (Q9HZT9; by sequence model)
- Pseudomonas aeruginosa (strain LESB58): cbiD, Cobalt-precorrin-5B C(1)-methyltransferase (B7V6W0; by sequence model)
- Pseudomonas aeruginosa (strain UCBPP-PA14): cbiD, Cobalt-precorrin-5B C(1)-methyltransferase (Q02P70; by sequence model)
- Pseudomonas entomophila (strain DSM 28517 / CCUG 61470 / CECT 7985 / L48): cbiD, Cobalt-precorrin-5B C(1)-methyltransferase (Q1I4B1; by sequence model)
- Pseudomonas fluorescens (strain ATCC BAA-477 / NRRL B-23932 / Pf-5): cbiD, Cobalt-precorrin-5B C(1)-methyltransferase (Q4KIY6; by sequence model)
- Pseudomonas fluorescens (strain Pf0-1): cbiD, Cobalt-precorrin-5B C(1)-methyltransferase (Q3KIR0; by sequence model)
- Pseudomonas paraeruginosa (strain DSM 24068 / PA7) (Pseudomonas aeruginosa (strain PA7)): cbiD, Cobalt-precorrin-5B C(1)-methyltransferase (A6V3I3; by sequence model)
- Pseudomonas putida (strain ATCC 47054 / DSM 6125 / CFBP 8728 / NCIMB 11950 / KT2440): cbiD, Cobalt-precorrin-5B C(1)-methyltransferase (Q88DJ4; by sequence model)
- Pseudomonas putida (strain ATCC 700007 / DSM 6899 / JCM 31910 / BCRC 17059 / LMG 24140 / F1): cbiD, Cobalt-precorrin-5B C(1)-methyltransferase (A5W9L9; by sequence model)
- Pseudomonas putida (strain GB-1): cbiD, Cobalt-precorrin-5B C(1)-methyltransferase (B0KK08; by sequence model)
- Pseudomonas putida (strain W619): cbiD, Cobalt-precorrin-5B C(1)-methyltransferase (B1J5X5; by sequence model)
- Pseudomonas savastanoi pv. phaseolicola (strain 1448A / Race 6) (Pseudomonas syringae pv. phaseolicola (strain 1448A / Race 6)): cbiD, Cobalt-precorrin-5B C(1)-methyltransferase (Q48DG3; by sequence model)
- Pseudomonas syringae pv. syringae (strain B728a): cbiD, Cobalt-precorrin-5B C(1)-methyltransferase (Q4ZN23; by sequence model)
- Pseudomonas syringae pv. tomato (strain ATCC BAA-871 / DC3000): cbiD, Cobalt-precorrin-5B C(1)-methyltransferase (Q87VQ6; by sequence model)
- Pyrobaculum aerophilum (strain ATCC 51768 / DSM 7523 / JCM 9630 / CIP 104966 / NBRC 100827 / IM2): cbiD, Cobalt-precorrin-5B C(1)-methyltransferase (Q8ZZB0; by sequence model)
- Ralstonia nicotianae (strain ATCC BAA-1114 / GMI1000) (Ralstonia solanacearum): cbiD, Cobalt-precorrin-5B C(1)-methyltransferase (Q8XS59; by sequence model)
- Rhodospirillum rubrum (strain ATCC 11170 / ATH 1.1.1 / DSM 467 / LMG 4362 / NCIMB 8255 / S1): cbiD, Cobalt-precorrin-5B C(1)-methyltransferase (Q8GDE1; by sequence model)
- Rubrobacter xylanophilus (strain DSM 9941 / JCM 11954 / NBRC 16129 / PRD-1): cbiD, Cobalt-precorrin-5B C(1)-methyltransferase (Q1AYB7; by sequence model)
- Ruminiclostridium cellulolyticum (strain ATCC 35319 / DSM 5812 / JCM 6584 / H10) (Clostridium cellulolyticum): cbiD, Cobalt-precorrin-5B C(1)-methyltransferase (B8I0Q1; by sequence model)
- Saccharolobus islandicus (strain L.S.2.15 / Lassen #1) (Sulfolobus islandicus): cbiD, Cobalt-precorrin-5B C(1)-methyltransferase (C3MJI6; by sequence model)
- Saccharolobus islandicus (strain M.14.25 / Kamchatka #1) (Sulfolobus islandicus): cbiD, Cobalt-precorrin-5B C(1)-methyltransferase (C3MTW9; by sequence model)
- Saccharolobus islandicus (strain M.16.27) (Sulfolobus islandicus): cbiD, Cobalt-precorrin-5B C(1)-methyltransferase (C3N0H9; by sequence model)
- Saccharolobus islandicus (strain M.16.4 / Kamchatka #3) (Sulfolobus islandicus): cbiD, Cobalt-precorrin-5B C(1)-methyltransferase (C4KJM9; by sequence model)
- Saccharolobus islandicus (strain Y.G.57.14 / Yellowstone #1) (Sulfolobus islandicus): cbiD, Cobalt-precorrin-5B C(1)-methyltransferase (C3N8G7; by sequence model)
- Saccharolobus islandicus (strain Y.N.15.51 / Yellowstone #2) (Sulfolobus islandicus): cbiD, Cobalt-precorrin-5B C(1)-methyltransferase (C3NJQ6; by sequence model)
- Saccharolobus solfataricus (strain ATCC 35092 / DSM 1617 / JCM 11322 / P2) (Sulfolobus solfataricus): cbiD, Cobalt-precorrin-5B C(1)-methyltransferase (Q97WC6; by sequence model)
- Salinispora arenicola (strain CNS-205): cbiD, Cobalt-precorrin-5B C(1)-methyltransferase (A8M4X3; by sequence model)
- Salinispora tropica (strain ATCC BAA-916 / DSM 44818 / JCM 13857 / NBRC 105044 / CNB-440): cbiD, Cobalt-precorrin-5B C(1)-methyltransferase (A4X7W7; by sequence model)
- Salmonella agona (strain SL483): cbiD, Cobalt-precorrin-5B C(1)-methyltransferase (B5EWZ8; by sequence model)
- Salmonella arizonae (strain ATCC BAA-731 / CDC346-86 / RSK2980): cbiD, Cobalt-precorrin-5B C(1)-methyltransferase (A9MLR2; by sequence model)
- Salmonella choleraesuis (strain SC-B67): cbiD, Cobalt-precorrin-5B C(1)-methyltransferase (Q57MW5; by sequence model)
- Salmonella dublin (strain CT_02021853): cbiD, Cobalt-precorrin-5B C(1)-methyltransferase (B5FM00; by sequence model)
- Salmonella enteritidis PT4 (strain P125109): cbiD, Cobalt-precorrin-5B C(1)-methyltransferase (B5QYY9; by sequence model)
- Salmonella heidelberg (strain SL476): cbiD, Cobalt-precorrin-5B C(1)-methyltransferase (B4T8Y4; by sequence model)
- Salmonella newport (strain SL254): cbiD, Cobalt-precorrin-5B C(1)-methyltransferase (B4SX00; by sequence model)
- Salmonella paratyphi A (strain AKU_12601): cbiD, Cobalt-precorrin-5B C(1)-methyltransferase (B5BG44; by sequence model)
- Salmonella paratyphi A (strain ATCC 9150 / SARB42): cbiD, Cobalt-precorrin-5B C(1)-methyltransferase (Q5PDT5; by sequence model)
- Salmonella paratyphi B (strain ATCC BAA-1250 / SPB7): cbiD, Cobalt-precorrin-5B C(1)-methyltransferase (A9MT88; by sequence model)
- Salmonella paratyphi C (strain RKS4594): cbiD, Cobalt-precorrin-5B C(1)-methyltransferase (C0Q1P4; by sequence model)
- Salmonella schwarzengrund (strain CVM19633): cbiD, Cobalt-precorrin-5B C(1)-methyltransferase (B4TZR1; by sequence model)
- Salmonella typhi: cbiD, Cobalt-precorrin-5B C(1)-methyltransferase (Q8Z5M8; by sequence model)
- Salmonella typhimurium (strain LT2 / SGSC1412 / ATCC 700720): cbiD, Cobalt-precorrin-5B C(1)-methyltransferase (Q05628; by sequence model)
- Sulfolobus acidocaldarius (strain ATCC 33909 / DSM 639 / JCM 8929 / NBRC 15157 / NCIMB 11770): cbiD, Cobalt-precorrin-5B C(1)-methyltransferase (Q4JBL6; by sequence model)
- Sulfurisphaera tokodaii (strain DSM 16993 / JCM 10545 / NBRC 100140 / 7) (Sulfolobus tokodaii): cbiD, Cobalt-precorrin-5B C(1)-methyltransferase (Q96ZL3; by sequence model)
- Synechococcus elongatus (strain ATCC 33912 / PCC 7942 / FACHB-805) (Anacystis nidulans R2): cbiD, Cobalt-precorrin-5B C(1)-methyltransferase (Q31RU7; by sequence model)
- Synechococcus sp. (strain ATCC 27144 / PCC 6301 / SAUG 1402/1) (Anacystis nidulans): cbiD, Cobalt-precorrin-5B C(1)-methyltransferase (Q5N2F9; by sequence model)
- Synechococcus sp. (strain CC9605): cbiD, Cobalt-precorrin-5B C(1)-methyltransferase (Q3ANK8; by sequence model)
- Synechococcus sp. (strain CC9902): cbiD, Cobalt-precorrin-5B C(1)-methyltransferase (Q3B0W2; by sequence model)
- Synechococcus sp. (strain JA-2-3B'a(2-13)) (Cyanobacteria bacterium Yellowstone B-Prime): cbiD, Cobalt-precorrin-5B C(1)-methyltransferase (Q2JI70; by sequence model)
- Synechocystis sp. (strain ATCC 27184 / PCC 6803 / Kazusa): cbiD, Cobalt-precorrin-5B C(1)-methyltransferase (P73423; by sequence model)
- Syntrophotalea carbinolica (strain DSM 2380 / NBRC 103641 / GraBd1) (Pelobacter carbinolicus): cbiD, Cobalt-precorrin-5B C(1)-methyltransferase (Q3A7A9; by sequence model)
- Thermoanaerobacter sp. (strain X514): cbiD, Cobalt-precorrin-5B C(1)-methyltransferase (B0K2K5; by sequence model)
- Thermoplasma acidophilum (strain ATCC 25905 / DSM 1728 / JCM 9062 / NBRC 15155 / AMRC-C165): cbiD, Cobalt-precorrin-5B C(1)-methyltransferase (Q9HKE5; by sequence model)
- Thermoplasma volcanium (strain ATCC 51530 / DSM 4299 / JCM 9571 / NBRC 15438 / GSS1): cbiD, Cobalt-precorrin-5B C(1)-methyltransferase (Q97A63; by sequence model)
- Thermosipho africanus (strain TCF52B): cbiD, Cobalt-precorrin-5B C(1)-methyltransferase (B7IHG0; by sequence model)
- Thermosynechococcus vestitus (strain NIES-2133 / IAM M-273 / BP-1): cbiD, Cobalt-precorrin-5B C(1)-methyltransferase (Q8DKT8; by sequence model)
- Thermus thermophilus (strain ATCC BAA-163 / DSM 7039 / HB27): cbiD, Cobalt-precorrin-5B C(1)-methyltransferase (P61989; by sequence model)
- Tolumonas auensis (strain DSM 9187 / NBRC 110442 / TA 4): cbiD, Cobalt-precorrin-5B C(1)-methyltransferase (C4LFC1; by sequence model)
- Treponema denticola (strain ATCC 35405 / DSM 14222 / CIP 103919 / JCM 8153 / KCTC 15104): cbiD, Cobalt-precorrin-5B C(1)-methyltransferase (P61987; by sequence model)
- Trichormus variabilis (strain ATCC 29413 / PCC 7937) (Anabaena variabilis): cbiD, Cobalt-precorrin-5B C(1)-methyltransferase (Q3MEA9; by sequence model)
- Variovorax paradoxus (strain S110): cbiD, Cobalt-precorrin-5B C(1)-methyltransferase (C5CPF1; by sequence model)

Literature: PMID:15741157
